# Orthopoxvirus pro-vaccinia growth factor
KEGG ortholog K21536
Symbol: VGF-1

Functional classification:
  KEGG Orthology (KO) > Brite Hierarchies > Viral protein families > Viral proteins
  Viral proteins > dsDNA viruses > Poxviridae

References:
  Lin YZ et al. Growth inhibition by vaccinia virus growth factor. J Biol Chem 265:18884-90 (1990) PMID:2229050
  Andrade AA et al. The vaccinia virus-stimulated mitogen-activated protein kinase (MAPK) pathway is required for virus multiplication. Biochem J 381:437-46 (2004) PMID:15025565
